SIAH2: innate immunity interactions
Curated in InnateDB. Organism: Homo sapiens.

- Complex of 3 interactors (ubiquitination reaction; SIAH2 as enzyme, SNCA as enzyme target, UBE2D2 as enzyme). enzymatic study, PMID 18070888; enzymatic study, PMID 15064394
- Complex of 3 interactors (ubiquitination reaction; SIAH2 as enzyme, SNCAIP as enzyme target, UBE2D2 as enzyme). enzymatic study, PMID 15064394
- SIAH1 interacts with SIAH2 (physical association). anti tag coimmunoprecipitation, kidney cell line, PMID 16899216
- SIAH2 interacts with TPX2 (physical association). two hybrid, PMID 17716627; anti tag coimmunoprecipitation, kidney cell line, PMID 17716627; affinity chromatography technology, PMID 17716627
- SIAH2 physically associates with SIAH2 (physical association). anti tag coimmunoprecipitation, kidney cell line, PMID 16899216
- SNCAIP interacts with SIAH2 (physical association). anti tag coimmunoprecipitation, kidney cell line, PMID 15064394